Reaction: H(+) + (+)-pinoresinol + O2 + NADPH = NADP(+) + (+)-piperitol + 2 H2O
Mass and charge balanced.

The same reaction in each source database:
- ModelSEED: NADPH + O2 + H+ + (+)-Pinoresinol = 2 H2O + NADP + (+)-piperitol

Names: RXN-8695.c
EC numbers: 1.14.13.-
Source identifiers: ModelSEED rxn25077
MetaNetX MNXR177282
